Reaction: 2-Dehydro-D-glucose + toluquinol = D-glucose + 2-methyl-1,4-benzoquinone
Mass and charge balanced.

The same reaction in each source database:
- SABIO-RK: D-Glucose + Methyl-1,4-benzoquinone = 2-Dehydro-D-glucose + Methylhydroquinone

Names: pyranose oxidase
EC numbers: 1.1.3.10 (pyranose oxidase)
Source identifiers: SABIO-RK 10715
MetaNetX MNXR129973
